7-aminocephalosporanic acid
Danio rerio, Comparative Toxicogenomics Database, MeSH C030735

Effects on cell and tissue processes:
- 7-aminocephalosporanic acid results in increased negative regulation of heart rate, in Heart (PMID 29596928)
- 7-aminocephalosporanic acid results in decreased regulation of heart looping, in Heart (PMID 29596928)
